L3MBTL1 (L3MBTL histone methyl-lysine binding protein 1)
Homo sapiens, TRRUST v2

Content: regulatory links found by sentence-based text mining and checked by hand

Repressed targets (1):
- RUNX1 (RUNX family transcription factor 1): PMID 18474616

Targets, direction not stated (1):
- MYC (MYC proto-oncogene, bHLH transcription factor): PMID 23543057
